MNXR188081: Peptidylamidoglycolate peptidylamide-lyase

Reaction: glyoxylate (MNXM69) + Peptidyl amide (MNXM740084) = Peptidyl(2-hydroxyglycine) (MNXM744398)
Not balanced or not checked.
Compounds:
- glyoxylate (MNXM69; chebi:36655), C2HO3, charge -1, SMILES O=CC(=O)[O-]
- Peptidyl amide (MNXM740084; seedM:cpd12041)
- Peptidyl(2-hydroxyglycine) (MNXM744398; seedM:cpd37292)

The same reaction in each source database:
- ModelSEED rxn48574 (Peptidylamidoglycolate peptidylamide-lyase; R03874): Peptidyl(2-hydroxyglycine) = Glyoxalate + Peptidyl amide
